Organism: Campylobacter hominis (strain ATCC BAA-381 / DSM 21671 / CCUG 45161 / LMG 19568 / NCTC 13146 / CH001A)

Member: Bifunctional protein FolD, gene folD (CHAB381_1036), UniProt A7I254, EC 1.5.1.5, 3.5.4.9
  (6R)-5,10-methylene-5,6,7,8-tetrahydrofolate + NADP(+) = (6R)-5,10-methenyltetrahydrofolate + NADPH [RHEA:22812]
  (6R)-5,10-methenyltetrahydrofolate + H2O = (6R)-10-formyltetrahydrofolate + H(+) [RHEA:23700]
  Function: Catalyzes the oxidation of 5,10-methylenetetrahydrofolate to 5,10-methenyltetrahydrofolate and then the hydrolysis of 5,10-methenyltetrahydrofolate to 10-formyltetrahydrofolate.
  Evidence for the pathway: by sequence model
Member: Serine hydroxymethyltransferase, gene glyA (CHAB381_1647), UniProt A7I3S9, EC 2.1.2.1
  (6R)-5,10-methylene-5,6,7,8-tetrahydrofolate + glycine + H2O = (6S)-5,6,7,8-tetrahydrofolate + L-serine [RHEA:15481]
  Cofactors: pyridoxal 5'-phosphate
  Location: Cytoplasm
  Evidence for the pathway: by sequence model

Pathway: tetrahydrofolate interconversion (one-carbon metabolism) in Campylobacter hominis (strain ATCC BAA-381 / DSM 21671 / CCUG 45161 / LMG 19568 / NCTC 13146 / CH001A).
